Reaction: S-adenosyl-L-methionine:[methyl coenzyme M reductase]-L-arginine C-5-(S)-methyltransferase
KEGG reaction R12788

## Equation
2 S-Adenosyl-L-methionine + Protein-L-arginine + Reduced acceptor <=> S-Adenosyl-L-homocysteine + L-Methionine + 5'-Deoxyadenosine + Protein-(5S)-C-methyl-L-arginine + Acceptor

## Compounds
* S-Adenosyl-L-methionine (C00019, C15H22N6O5S)
* S-Adenosyl-L-homocysteine (C00021, C14H20N6O5S)
* Acceptor (C00028)
* Reduced acceptor (C00030)
* L-Methionine (C00073, C5H11NO2S)
* Protein-L-arginine (C00613, C7H13N5O2R2)
* 5'-Deoxyadenosine (C05198, C10H13N5O3)
* Protein-(5S)-C-methyl-L-arginine (C22396, C8H15N5O2R2)

## Substrate-product pairs
* S-Adenosyl-L-methionine / S-Adenosyl-L-homocysteine (RC00003)

## Enzymes
* [methyl coenzyme M reductase]-L-arginine C-5-methyltransferase (EC 2.1.1.379)

## Cross-references
* RHEA: 66031
